# ttk (tramtrack)

Organism: Drosophila melanogaster
Source: DroID transcription factor to gene interactions

Targets from REDfly-18-JAN-11 (3):
eve, ftz, tll

Targets from modENCODE-24-JAN-11 (479):
achi, Acp95EF, Act5C, Actn, Aladin, Alg12, AlkB, ana3, AnxB9, APC4, Arf1, Arfip, Argk2, Argl, ArgRS-m, arm, ash2, Atg10, Atxn7, ball, Bap60, Blos2, Blos3, BNIP3, Brd8,
Bruce, brv3, caly, CaMKII, capu, cathD, Cbp80, Ccdc58, Cdc45, Cdk2, Cdk5, Ced-12, Cenp-C, Cfp1, CG10214, CG10222, CG10321, CG10338, CG10375, CG10383, CG10445, CG10731, CG10859, CG10984, CG11109,
CG11125, CG11309, CG11456, CG11590, CG11696, CG11714, CG11723, CG11836, CG11986, CG12054, CG12056, CG12096, CG12106, CG12379, CG1239, CG12395, CG12698, CG12713, CG12818, CG12822, CG12868, CG12945, CG1307, CG13151, CG13177,
CG13344, CG13609, CG13775, CG13895, CG14104, CG14135, CG14543, CG14621, CG14630, CG14650, CG14667, CG14711, CG14803, CG14990, CG1523, CG15356, CG15362, CG15390, CG15443, CG15701, CG15706, CG15818, CG15916, CG1647, CG16935,
CG16957, CG17219, CG17260, CG17544, CG17658, CG17721, CG17768, CG17816, CG17841, CG17996, CG18081, CG18324, CG18596, CG18731, CG18764, CG2059, CG2608, CG2694, CG30001, CG30094, CG30344, CG30383, CG3040, CG30466, CG30503,
CG3107, CG31142, CG31441, CG31460, CG31523, CG31550, CG31612, CG31715, CG31798, CG3184, CG31917, CG32069, CG32228, CG32301, CG32428, CG32533, CG32679, CG32856, CG33108, CG33172, CG33331, CG33332, CG33463, CG33978, CG34039,
CG34116, CG3430, CG34462, CG3511, CG3609, CG4036, CG42239, CG42353, CG42376, CG42488, CG4287, CG4511, CG4565, CG4957, CG5004, CG5116, CG5245, CG5290, CG5292, CG5355, CG5382, CG5390, CG5516, CG5641, CG5823,
CG5934, CG6015, CG6321, CG6567, CG6685, CG6712, CG6813, CG6885, CG7083, CG7110, CG7289, CG7352, CG7506, CG7550, CG7632, CG7744, CG7824, CG8042, CG8209, CG8243, CG8314, CG8319, CG8320, CG8360, CG8366,
CG8372, CG8507, CG8839, CG8924, CG9257, CG9485, CG9515, CG9795, CG9953, ChLD3, Chrac-14, cin, Cisd2, Cmpk, cort, Cortactin, Cpsf73, CR31958, crp, CSN3, CysRS, CysRS-m, Cyt-c1, D12, daed,
dgrn, dgt1, dgt2, DhpD, dikar, Dip-C, Dlip2, dpr18, dpr19, dpr2, dpr20, Dronc, drosha, E(Pc), eIF3i, EloA, emc, Enoph, Ercc1, eRF3, escl, Exo70, Fadd, FBgn0005630, FBgn0024332,
FBgn0026753, FBgn0029082, FBgn0032915, FBgn0036125, FBgn0036169, FBgn0036998, FBgn0036999, FBgn0053139, FBgn0259700, Fcp1, FIG4, flr, for, Gabat, GABPI, Galphaq, Gapdh2, glu, gny, Gos28, Grip75, Grx1, GstO1, GstO2, gw,
Hao, hd, His2Av, hng2, HP4, Hph, Hsp68, htk, icln, ida, Ide, IFT20, IntS10, Ir31a, Irbp, Irp-1A, jumu, Kap-alpha1, kappaB-Ras, Klc, Klp31E, Kmn1, ksr, l(1)G0289, l(3)72Dn,
l(3)mbt, l(3)neo38, Larp7, Ldaf1, lds, lft, Lipt2, LSm-4, LSm3, mAcon1, MagR, Mcm2, MCU, mei-P26, mgr, mir-124, Mis12, Mitofilin, mr, Mrgn1, mRpL35, mRpL36, mRpS14, mRpS18A, mRpS35,
ms(3)76Cc, Mt2, mtrm, mtsh, mus101, mus201, Mvb12, mxc, Myb, Naa15-16, Naa40, ND-B14, nolo, nonA, Nse1, ntc, Nup43, Nup58, nxf2, O-fut1, Oseg1, P5cr-2, pan, Panx, Paris,
Pcmt, Peritrophin-A, Pex11ab, Pex14, Pex16, Pex5, Pex6, Pgant6, Pgant7, Pgls, phr6-4, PIG-Q, pit, pk, pkaap, Pldn, Plp, Pms2, PolD3, Polr1B, Polr1C, Polr3F, pps, Prim1, Prip,
Prosalpha2, Prosap, Prosbeta6, Prp16, Prp38, Prp8, Psf2, puf, Pur-alpha, pygo, PyK, Rab4, Rad60, Rae1, Rbf2, Reepl1, Rel, RfC3, RfC4, RhoBTB, RhoGAP54D, RhoGEF2, RluA-2, Rme-8, rnh1,
rod, RPA1, rpk, RpL24, Rpn12, Rpp21, Rpt3R, Rrp6, Rtnl1, Sbds, sbr, SC35, Scox, Sec10, Sec20, SelT, Septin5, SerRS, Set, Setx, Sf3b2, Sf3b5, shot, shrb, Sld5,
SMC1, SMC2, Smn, Smug, SNF4Agamma, sni, Snx17, sotv, Spps, Sps2, Spt, SrpRbeta, Ssb-c31a, strat, Strn-Mlck, Strump, Su(var)205, sxc, Syt14, Taf5, Taf8, Tbcd, Tdg, Teh1, Tfb5,
Tmem63, Tmx3, Tom20, TORIP, Torsin, tou, Tpr2, Trxr1, Tsen2, Tti1, twr, U2af50, uno, Upf3, UQCR-6.4, Uxt, vap, velo, VhaSFD, Vps11, Vps53, Vrp1, Wdr37, WRNexo, XNP,
Xrcc2, Zaf1, Zpr1, zuc
